Reaction: 6-Phospho-2-keto-D-gulonate (MNXM1137444) + ADP (MNXM40333) = 2-Keto-D-gulonate (MNXM1137445) + ATP (MNXM3)
Not balanced or not checked.
Compounds:
- 6-Phospho-2-keto-D-gulonate (MNXM1137444; sabiorkM:32085)
- ADP (MNXM40333; chebi:456216), C10H12N5O10P2, charge -3, SMILES NC1=NC=NC2=C1N=CN2[C@@H]1O[C@H](COP(=O)([O-])OP(=O)([O-])[O-])[C@@H](O)[C@H]1O
- 2-Keto-D-gulonate (MNXM1137445; sabiorkM:32086)
- ATP (MNXM3; chebi:30616), C10H12N5O13P3, charge -4, SMILES NC1=NC=NC2=C1N=CN2[C@@H]1O[C@H](COP(=O)([O-])OP(=O)([O-])OP(=O)([O-])[O-])[C@@H](O)[C@H]1O

The same reaction in each source database:
- SABIO-RK: ATP + 2-Keto-D-gulonate = ADP + 6-Phospho-2-keto-D-gulonate

Names: dehydrogluconokinase
EC numbers: 2.7.1.13 (dehydrogluconokinase)
Source identifiers: SABIO-RK 15729
MetaNetX MNXR195118
